Pathway figure: Design and development of Nrf2 modulators for cancer chemoprevention and therapy: a review
Paper: Design and development of Nrf2 modulators for cancer chemoprevention and therapy: a review. Matej Sova, et al. Drug Des Devel Ther. 2018;12:3181-3197. PMC6161735, F3

Caption: Different strategies used for the design of Nrf2/Keap1 signaling pathway modulators.Abbreviations: CAPE, caffeic acid phenethyl ester; D3T, 3H-1,2-dithiole-3-thione; FIDA, fluorescence intensity distribution analysis; FITC, fluorescein isothiocyanate; HTS, high-throughput screening; SPR, surface plasmon resonance.
